Tetracycline (JAN/USP/INN)
KEGG drug D00201
Also called: Sumycin (TN)

## Properties
Formula: C22H24N2O8
Exact mass: 444.1533
Mol weight: 444.43

## Efficacy
Antibacterial, Amebicide, Antirickettsial, Protein biosynthesis inhibitor

## Targets
30S ribosomal subunit

## Pathways of the targets
Ribosome (ko03010)

## Interactions
Biosynthesis
map00253  Tetracycline biosynthesis
map01057  Biosynthesis of type II polyketide products

## Class
Antibacterial
DG01197  Tetracycline antibiotic

## Classification
Anatomical Therapeutic Chemical (ATC) classification > A ALIMENTARY TRACT AND METABOLISM > A01 STOMATOLOGICAL PREPARATIONS > A01A STOMATOLOGICAL PREPARATIONS > A01AB Antiinfectives and antiseptics for local oral treatment > A01AB13 Tetracycline
Anatomical Therapeutic Chemical (ATC) classification > D DERMATOLOGICALS > D06 ANTIBIOTICS AND CHEMOTHERAPEUTICS FOR DERMATOLOGICAL USE > D06A ANTIBIOTICS FOR TOPICAL USE > D06AA Tetracycline and derivatives > D06AA04 Tetracycline
Anatomical Therapeutic Chemical (ATC) classification > J ANTIINFECTIVES FOR SYSTEMIC USE > J01 ANTIBACTERIALS FOR SYSTEMIC USE > J01A TETRACYCLINES > J01AA Tetracyclines > J01AA07 Tetracycline
Anatomical Therapeutic Chemical (ATC) classification > S SENSORY ORGANS > S01 OPHTHALMOLOGICALS > S01A ANTIINFECTIVES > S01AA Antibiotics > S01AA09 Tetracycline
Anatomical Therapeutic Chemical (ATC) classification > S SENSORY ORGANS > S02 OTOLOGICALS > S02A ANTIINFECTIVES > S02AA Antiinfectives > S02AA08 Tetracycline
Anatomical Therapeutic Chemical (ATC) classification > S SENSORY ORGANS > S03 OPHTHALMOLOGICAL AND OTOLOGICAL PREPARATIONS > S03A ANTIINFECTIVES > S03AA Antiinfectives > S03AA02 Tetracycline
Risk category of Japanese OTC drugs > Second-class OTC drugs > Inorganic and organic chemicals > Tetracycline
Drug groups > Antibacterial > DG01197  Tetracycline antibiotic > DG00005  Tetracycline
Antimicrobials > Antibacterials > Protein biosynthesis inhibitor > Tetracycline

## Comment
Same as: C06570
ATC code: A01AB13 D06AA04 J01AA07 S01AA09 S02AA08 S03AA02
Chemical structure group: DG00005
Product (DG00005): D02122<JP/US>

## Cross-references
CAS: 60-54-8
PubChem: 7847269
ChEBI: 27902
PDB-CCD: TAC[PDBj]
LigandBox: D00201
J-GLOBAL: J209.316B
